NRP1 (SGD:S000002326)
Organism: Saccharomyces cerevisiae S288C
Type: Gene Ontology causal activity model

Annotated activities:
- NRP1 has no recorded biological process [no data found: GO_REF:0000015]
- NRP1 has zinc ion binding [automatically integrated combinatorial: PMID 30358795]
Other statements:
- NRP1 (located in cytoplasm) [high throughput direct assay: PMID 14562095]
- NRP1 (located in cytoplasmic stress granule) [direct assay: PMID 18981231]
- NRP1 (located in cytoplasmic stress granule) [high throughput direct assay: PMID 26777405]